inner ear receptor cell development enabled by glula and glulb Drer
Organism: Danio rerio
Type: Gene Ontology causal activity model
Gene products: glula, glulb

Activities:
1. activity of glula [mutant phenotype: PMID 39519113]
   is causally upstream of or within inner ear receptor cell development [mutant phenotype: PMID 39519113]

2. activity of glulb [mutant phenotype: PMID 39519113]
   is causally upstream of or within inner ear receptor cell development [mutant phenotype: PMID 39519113]

3. activity of glulb [mutant phenotype: PMID 39519113]
   is causally upstream of or within neuromast hair cell development [mutant phenotype: PMID 39519113]